Organism: Pseudomonas paraeruginosa (strain DSM 24068 / PA7) (Pseudomonas aeruginosa (strain PA7))

Sub-pathway: L-histidine from 5-phospho-alpha-D-ribose 1-diphosphate
Step 1 of 9: ATP phosphoribosyltransferase, gene hisG (PSPA7_5021), UniProt A6VBC2, EC 2.4.2.17
  1-(5-phospho-beta-D-ribosyl)-ATP + diphosphate = 5-phospho-alpha-D-ribose 1-diphosphate + ATP [RHEA:18473]
  Location: Cytoplasm
  Function: Catalyzes the condensation of ATP and 5-phosphoribose 1-diphosphate to form N'-(5'-phosphoribosyl)-ATP (PR-ATP). Has a crucial role in the pathway because the rate of histidine biosynthesis seems to be controlled primarily by regulation of HisG enzymatic activity.
  Evidence for the pathway: by sequence model
Step 1 of 9: ATP phosphoribosyltransferase regulatory subunit, gene hisZ (PSPA7_5668), UniProt A6VD52
  Location: Cytoplasm
  Function: Required for the first step of histidine biosynthesis. May allow the feedback regulation of ATP phosphoribosyltransferase activity by histidine.
  Evidence for the pathway: by sequence model
Step 2 of 9: Phosphoribosyl-ATP pyrophosphatase, gene hisE (PSPA7_5806), UniProt A6VDJ0, EC 3.6.1.31
  1-(5-phospho-beta-D-ribosyl)-ATP + H2O = 1-(5-phospho-beta-D-ribosyl)-5'-AMP + diphosphate + H(+) [RHEA:22828]
  Location: Cytoplasm
  Evidence for the pathway: by sequence model
Step 3 of 9: Phosphoribosyl-AMP cyclohydrolase, gene hisI (PSPA7_5805), UniProt A6VDI9, EC 3.5.4.19
  1-(5-phospho-beta-D-ribosyl)-5'-AMP + H2O = 1-(5-phospho-beta-D-ribosyl)-5-[(5-phospho-beta-D-ribosylamino)methylideneamino]imidazole-4-carboxamide [RHEA:20049]
  Cofactors: Mg(2+), Zn(2+)
  Location: Cytoplasm
  Function: Catalyzes the hydrolysis of the adenine ring of phosphoribosyl-AMP.
  Evidence for the pathway: by sequence model
Step 4 of 9: 1-(5-phosphoribosyl)-5-[(5-phosphoribosylamino)methylideneamino] imidazole-4-carboxamide isomerase, gene hisA (PSPA7_5876), UniProt A6VDR0, EC 5.3.1.16
  1-(5-phospho-beta-D-ribosyl)-5-[(5-phospho-beta-D-ribosylamino)methylideneamino]imidazole-4-carboxamide = 5-[(5-phospho-1-deoxy-D-ribulos-1-ylimino)methylamino]-1-(5-phospho-beta-D-ribosyl)imidazole-4-carboxamide [RHEA:15469]
  Location: Cytoplasm
  Evidence for the pathway: by sequence model
Step 5 of 9: Imidazole glycerol phosphate synthase subunit HisF, gene hisF (PSPA7_5875), UniProt A6VDQ9, EC 4.3.2.10
  5-[(5-phospho-1-deoxy-D-ribulos-1-ylimino)methylamino]-1-(5-phospho-beta-D-ribosyl)imidazole-4-carboxamide + L-glutamine = D-erythro-1-(imidazol-4-yl)glycerol 3-phosphate + 5-amino-1-(5-phospho-beta-D-ribosyl)imidazole-4-carboxamide + L-glutamate + H(+) [RHEA:24793]
  Location: Cytoplasm
  Function: IGPS catalyzes the conversion of PRFAR and glutamine to IGP, AICAR and glutamate. The HisF subunit catalyzes the cyclization activity that produces IGP and AICAR from PRFAR using the ammonia provided by the HisH subunit.
  Evidence for the pathway: by sequence model
Step 6 of 9: Imidazoleglycerol-phosphate dehydratase, gene hisB (PSPA7_5879), UniProt A6VDR3, EC 4.2.1.19
  D-erythro-1-(imidazol-4-yl)glycerol 3-phosphate = 3-(imidazol-4-yl)-2-oxopropyl phosphate + H2O [RHEA:11040]
  Location: Cytoplasm
  Evidence for the pathway: by sequence model

Pathway: L-histidine biosynthesis (amino-acid biosynthesis) in Pseudomonas paraeruginosa (strain DSM 24068 / PA7) (Pseudomonas aeruginosa (strain PA7)).
